Pathway: L-valine biosynthesis
Organism: Blochmanniella pennsylvanica (strain BPEN)

Class: Amino-acid biosynthesis

Sub-pathway: L-valine from pyruvate
Step 2 of 4: Ketol-acid reductoisomerase (NADP(+)), gene ilvC (BPEN_609), UniProt Q491Z2, EC 1.1.1.86
  (2R)-2,3-dihydroxy-3-methylbutanoate + NADP(+) = (2S)-2-acetolactate + NADPH + H(+) [RHEA:22068]
  (2R,3R)-2,3-dihydroxy-3-methylpentanoate + NADP(+) = (S)-2-ethyl-2-hydroxy-3-oxobutanoate + NADPH + H(+) [RHEA:13493]
  Cofactors: Mg(2+)
  Evidence for the pathway: by sequence model
Step 3 of 4: Dihydroxy-acid dehydratase, gene ilvD (BPEN_611), UniProt Q491Z0, EC 4.2.1.9
  (2R)-2,3-dihydroxy-3-methylbutanoate => 3-methyl-2-oxobutanoate + H2O [RHEA:24809]
  (2R,3R)-2,3-dihydroxy-3-methylpentanoate => (S)-3-methyl-2-oxopentanoate + H2O [RHEA:27694]
  Cofactors: [2Fe-2S] cluster, Mg(2+)
  Function: Functions in the biosynthesis of branched-chain amino acids. Catalyzes the dehydration of (2R,3R)-2,3-dihydroxy-3-methylpentanoate (2,3-dihydroxy-3-methylvalerate) into 2-oxo-3-methylpentanoate (2-oxo-3-methylvalerate) and of (2R)-2,3-dihydroxy-3-methylbutanoate (2,3-dihydroxyisovalerate) into 2-oxo-3-methylbutanoate (2-oxoisovalerate), the penultimate precursor to L-isoleucine and L-valine, respectively.
  Evidence for the pathway: by sequence model
